Candidate Homo sapiens genes, from OCR of the figure and alias matching: PTEN, MTOR, GAL, EIF4E, EIF4B

Caption: Tanshinone IIA Signal Pathway Interaction Process (induced by Tanshinone IIA are noted by using →, while the inhibition represented by ⊣ symbol). MAPK signal pathway is correlated with RAS and PI3K-AKT-mTOR. Tanshinone IIA can inhibit the occurrence, development, migration and vascularization of hepatocytes by blocking related pathways by inhibiting common upstream and downstream molecules, growth factors and their receptors.
Paper: Tanshinone IIA and hepatocellular carcinoma: A potential therapeutic drug. Hu Li, et al. Front Oncol. 2023;13:1071415. PMC9928209, F7
Pathway figure: Tanshinone IIA and hepatocellular carcinoma: A potential therapeutic drug
